Pyemia
Organism: Homo sapiens
Source: DisGeNet, disease

Members (24):
- ADM, ADORA2A, ADORA2B, ANGPT1, CASP3, CSF3, CXCR2, HMGB1, IFNA2, IFNG, IL10, LBP, LTA, MAPK1, MAPK3, MIF, MMP9, NOS2, NOS3, PROC, TGFB1, TGFBI, TLR4, TNF